trans, trans-farnesyl diphosphate biosynthesis

Organisms with evidence: Arabidopsis thaliana col, Escherichia coli K-12 substr. MG1655, Ginkgo biloba, Homo sapiens, Methanothermobacter marburgensis Marburg, Saccharomyces cerevisiae
Source: MetaCyc

Identifier: PWY-5123
Synonyms: FPP biosynthesis
Pathway class: All-Trans-Farnesyl-PP-Biosynthesis
Part of: superpathway of ergosterol biosynthesis I; polyisoprenoid biosynthesis (E. coli); superpathway of geranylgeranyl diphosphate biosynthesis II (via MEP); superpathway of geranylgeranyldiphosphate biosynthesis I (via mevalonate); superpathway of cholesterol biosynthesis; superpathway of ergosterol biosynthesis II; taxadiene biosynthesis (engineered); superpathway of ubiquinol-8 biosynthesis (early decarboxylation)
Linked pathways: prenyl diphosphate -> methylerythritol phosphate pathway I
Expected taxonomic range: Archaea; Eukaryota; Bacteria
Key reactions: farnesyl diphosphate synthase
References: PMID 14630967, 8631820, 7858223, 16179482, 11289612

Summary:
General Background

(2E,6E)-farnesyl diphosphate (farnesyl pyrophosphate, FPP) is a crucial compound involved in the biosynthesis of a variety of terpenoids including sesquiterpenoids and sterols. Moreover, FPP is also used in posttranslational modifications of proteins (farnesylation) which is believed to act as a membrane attachment device.

The biosynthesis of FPP is largely thought to occur in the cytosol where sesquiterpenoids and sterols are produced. This cytosolic FPP is synthesized from the condensation of dimethylallyl diphosphate (dimethylallyl pyrophosphate, DMAPP) and two molecules of isopentenyl diphosphate (isopentenyl pyrophosphate, IPP) originating from the mevalonate pathway I [PMID 16179482, 11289612]. In plants FPP is found not only in the cytosol, but also in plastids and mitochondria [PMID 14630967, 16179482]) where IPP and DMAPP may originate from the methylerythritol phosphate pathway I instead of the mevalonate pathway.

The synthesis of FPP is the result of two head-to-tail condensation reactions: first geranyl diphosphate (geranyl pyrophosphate, GPP) is formed from the condensation of DMAPP and IPP; then another IPP molecule is added to form FPP.

Reaction steps:
1. prenyl diphosphate + isopentenyl diphosphate => geranyl diphosphate + diphosphate (EC 2.5.1.1; GPPSYN-RXN)
   enzyme: dimethylallyltransferase [Saccharomyces cerevisiae], encoded by FPP1 (YJL167W); located in cytoplasm
   enzyme: dimethylallyltransferase [Homo sapiens], encoded by FDPS (P14324); cofactors: Mg2+
   enzyme: geranyl pyrophosphate synthase [Hevea brasiliensis], encoded by hbgg (Q94ID7)
   enzyme: geranyl diphosphate synthase [Penicillium aethiopicum], encoded by VrtD (D7PHZ5)
   enzyme: geranylpyrophosphate synthase [Arabidopsis thaliana], encoded by GPPS (At2g34630); located in chloroplast
   enzyme: dimethylallyltranstransferase [Methanothermobacter marburgensis], encoded by idsA (MTBMA_c05390); activated by Mn2+ (allosteric), Mg2+ (allosteric)
   enzyme: geranyl pyrophosphate synthase [Mentha x piperita], encoded by GPPS-lsu (Q9SBR3) + GPPS-ssu (Q9SBR4); inhibited by zoledronate (competitive), pamidronate, minodronate (competitive), alendronate, herbicide 14A, risedronate
   enzyme: geranyl diphosphate synthase, gene not recorded (protein GPPS.SSU + GPPS.LSU)
   enzyme: geranyl diphosphate synthase, gene not recorded (protein stellata-2,6,19-triene synthase); cofactors: Mg2+
   enzyme: geranyl pyrophosphate synthase [Capsicum annuum], encoded by GGPPS (P80042)
   enzyme: dimethylallyltransferase [Homo sapiens], encoded by GGPS1 (O95749)
   enzyme: dimethylallyltranstransferase [Artemisia annua], encoded by FPS1 (CTI12_AA043570)
   enzyme: dimethylallyltranstransferase [Arabidopsis thaliana], encoded by FPS1 (At5g47770)
   enzyme: geranyl diphosphate synthase [Escherichia coli], encoded by ispA (b0421); cofactors: Mg2+; inhibited by iodoacetamide; located in cytosol
   enzyme: geranyl diphosphate synthase [Ips pini], encoded by GPPS (Q58GE8)
   enzyme: geranyl diphosphate synthase [Clarkia breweri], encoded by GPPS.LSU, GPPS.SSU
   enzyme: geranyl diphosphate synthase [Aspergillus stellatus], encoded by Stl-SS
2. geranyl diphosphate + isopentenyl diphosphate => (2E,6E)-farnesyl diphosphate + diphosphate (EC 2.5.1.10; FPPSYN-RXN)
   enzyme: farnesyl diphosphate synthase, gene not recorded (protein stellata-2,6,19-triene synthase); cofactors: Mg2+
   enzyme: ω,E,E-farnesyl diphosphate synthase [Homo sapiens], encoded by GGPS1 (O95749)
   enzyme: ω,E,E-farnesyl diphosphate synthase [Ginkgo biloba], encoded by FPS (Q5YJK5); located in cytosol
   enzyme: ω,E,E-farnesyl diphosphate synthase [Mycobacterium tuberculosis], encoded by Rv3398c; cofactors: Mg2+
   enzyme: ω,E,E-farnesyl diphosphate synthase [Capsicum annuum], encoded by GGPPS (P80042)
   enzyme: ω,E,E-farnesyl diphosphate synthase [Arabidopsis thaliana], encoded by FPS1 (At5g47770), FPS2 (At4g17190)
   enzyme: ω,E,E-farnesyl diphosphate synthase [Methanothermobacter marburgensis], encoded by idsA (MTBMA_c05390); activated by Mg2+ (allosteric), Mn2+ (allosteric)
   enzyme: farnesyl diphosphate synthase [Escherichia coli], encoded by ispA (b0421); cofactors: Mg2+; inhibited by iodoacetamide; located in cytosol
   enzyme: ω,E,E-farnesyl diphosphate synthase [Homo sapiens], encoded by FDPS (P14324); cofactors: Mg2+
   enzyme: farnesyl pyrophosphate synthase [Hevea brasiliensis], encoded by hbgg (Q94ID7)
   enzyme: farnesyl diphosphate synthase, gene not recorded (protein phomopsene synthase)
   enzyme: ω,E,E-farnesyl diphosphate synthase [Saccharomyces cerevisiae], encoded by FPP1 (YJL167W); located in cytoplasm
   enzyme: farnesyl diphosphate synthase [Solanum lycopersicum], encoded by LeFPS1 (O65004); cofactors: Mg2+
   enzyme: farnesyl diphosphate synthase [Diaporthe amygdali], encoded by PS
   enzyme: farnesyl diphosphate synthase [Aspergillus stellatus], encoded by Stl-SS

Genes (20): FPP1, FDPS, hbgg, VrtD, GPPS, idsA, GPPS-lsu, GPPS-ssu, GGPPS, GGPS1, FPS1, ispA, GPPS.LSU, GPPS.SSU, Stl-SS, FPS, Rv3398c, FPS2, LeFPS1, PS
